CD1B
Organism: Homo sapiens
Identifier: P29016
Protein name: T-cell surface glycoprotein CD1b

Regulation collected from pathway and interaction resources:
- B2M (Beta-2-microglobulin) acts on CD1B [CellTalkDB, Cellinker, Fantom5, HINT, HPRD, IntAct, Lit-BM-17, Ramilowski2015, SPIKE, STRING, connectomeDB2020, iTALK; PMID 12118248, 14764708, 16874306, 27807341, 29054999, 30610190, 33961781, 36587766, 37725977, 26186194, 17145710]
- PSAP (Prosaposin) acts on CD1B [CellTalkDB, Cellinker, Fantom5, HPRD, Ramilowski2015, connectomeDB2020, iTALK; PMID 14716313]

Intercellular roles and location: adhesion, cell adhesion, cell surface, cell surface ligand, ecm, extracellular, intracellular, ligand, plasma membrane, plasma membrane transmembrane, transmembrane, transmembrane predicted